# GcvA regulon

Organism: Shewanella piezotolerans WP3
Source: RegPrecise 3
Regulator type: Transcription factor
Regulation mode: activator (repressor)
Size: 12 genes in 7 operons
Method: comparative genomics reconstruction; positions are relative to the first gene's start codon

Regulated operons:
Operon gcvA-SO1534
  Site: ATTAGAAAAACTAAT at -38 (score 5.6)
  gcvA (swp_3612): Glycine cleavage system transcriptional activator GcvA
  SO1534 (swp_3611): Predicted hydrolase of the alpha/beta-hydrolase fold
Operon SO2753
  Site: ATTAGtTTtaCTAAT at -310 (score 5.6)
  SO2753 (swp_1825): Prolyl endopeptidase (EC 3.4.21.26)
Operon sdaA
  Site: ATTAGTTTATCTAAT at -246 (score 5.6)
  sdaA (swp_1748): L-serine dehydratase 1 (EC 4.3.1.17)
Operon sdaC-sdaA2
  Site: ATTAGATTGACTAAT at -400 (score 5.1)
  sdaC (swp_4263): Serine transporter
  sdaA2 (swp_4262): L-serine dehydratase (EC 4.3.1.17)
Operon gcvT-gcvH-gcvP
  Site: ATGAGAAAAACTAAT at -163 (score 5.4)
  gcvT (swp_0913): Aminomethyltransferase (glycine cleavage system T protein) (EC 2.1.2.10)
  gcvH (swp_0914): Glycine cleavage system H protein
  gcvP (swp_0915): Glycine dehydrogenase [decarboxylating] (glycine cleavage system P protein) (EC 1.4.4.2)
Operon kbl-tdh
  Site: ATTAGTTTAACTAAT at -148 (score 5.6)
  kbl (swp_5067): 2-amino-3-ketobutyrate coenzyme A ligase (EC 2.3.1.29)
  tdh (swp_5068): L-threonine 3-dehydrogenase (EC 1.1.1.103)
Operon SO3342
  Site: ATTAGTTTTTTTAAT at -95 (score 5)
  SO3342 (swp_1289): putative membrane protein

Biological process: Glycine metabolism
Effector: Glycine
Regulator family: LysR
Regulator locus tag: swp_3612
Regulog: GcvA - Shewanellaceae
